alpha-D-Kdo-(2->4)-alpha-D-Kdo-(2->6)-1-PEtN-lipid A (H. pylori) (cpd46616) in ModelSEED biochemistry

formula C130H239N3O39P2, charge -4, mass 2530.262; SMILES CCCCCCCCCCCCCCCCCC(=O)O[C@H](CCCCCCCCCCCCC)CC(=O)N[C@H]1[C@H](OC[C@H]2O[C@H](OP(=O)([O-])OCC[NH3+])[C@H](NC(=O)C[C@H](O)CCCCCCCCCCCCCCC)[C@@H](OC(=O)C[C@H](O)CCCCCCCCCCCCC)[C@@H]2O)O[C@H](CO[C@]2(C(=O)[O-])C[C@@H](O[C@]3(C(=O)[O-])C[C@@H](O)[C@@H](O)[C@@H]([C@H](O)CO)O3)[C@@H](O)[C@@H]([C@H](O)CO)O2)[C@@H](OP(=O)([O-])[O-])[C@@H]1OC(=O)C[C@@H](CCCCCCCCCCCCCCC)OC(=O)CCCCCCCCCCCCC; InChIKey COMLULNXIYHTDC-AEILIXROSA-J

MetaCyc CPD2DNV-9

Formed in:
- L-1-PHOSPHATIDYL-ETHANOLAMINE + alpha-D-Kdo-(2->4)-alpha-D-Kdo-(2->6)-dephospho-lipid A (H. pylori) <=> 1,2-Diacyl-sn-glycerol + alpha-D-Kdo-(2->4)-alpha-D-Kdo-(2->6)-1-PEtN-lipid A (H. pylori) (rxn59122)
Consumed in:
- H2O + alpha-D-Kdo-(2->4)-alpha-D-Kdo-(2->6)-1-PEtN-lipid A (H. pylori) <=> KDO + alpha-D-Kdo-(2->6)-PEtN-lipid A (H. pylori) (rxn60302)